Crossing Signals: relationships between Beta-adrenergic stimulation and CaMKII activation
Crossing Signals: relationships between β-adrenergic stimulation and CaMKII activation. Michael Grimm, et al. Heart Rhythm. ;8(8):1296-1298. PMC3153445, Fig 1

Pathways are color coded. In blue the canonical pathway in which cAMP activates PKA, phosphorylating the L-type Ca++ channel (LTCC) and RyR2, is shown to activate Ca++/CaM and CaMKII. The pathway shown in orange utilizes the exchange protein directly activated by cAMP (Epac) rather than PKA, activating CaMKII through the small GTP’ase Rap, phospholipase C epsilon (PLCε), and protein kinase C epsilon (PKCε). The purple pathway utilizes reactive oxygen species (ROS) signaling to effect CaMKII activation at known sites; the green pathway utilizes NO synthase (NOS) signaling to effect CaMKII activation through more hypothetical mechanisms.
